Drug: Vercirnon (USAN/INN)
KEGG drug D10378

[Properties]
Formula: C22H21ClN2O4S
Exact mass: 444.0911
Mol weight: 444.93

[Efficacy]
Anti-inflammatory, Chemokine receptor 9 antagonist

[Targets]
CCR9 (CD199)

[Pathways of the targets]
Cytokine-cytokine receptor interaction (hsa04060)
Chemokine signaling pathway (hsa04062)
Intestinal immune network for IgA production (hsa04672)

[Classification]
Target-based classification of drugs > Signaling molecules and receptors > Cytokine receptors > Chemokine receptors > CCR9 (CD199)

[Comment]
Anti-inflammatory intended to treat Crohn's disease and inflammatory bowel disease
Chemical structure group: DG01370

[Cross-references]
CAS: 698394-73-9
PubChem: 172232471
PDB-CCD: 79K[PDBj]
